Reaction: 3102.3 diphosphate + 1000 DNA = 884 dATP + 669.2 dGTP + 668.4 dCTP + 880.7 dTTP
Not balanced or not checked.

The same reaction in each source database:
- ModelSEED: 0.884 dATP + 0.6692 dGTP + 0.6684 dCTP + 0.8807 TTP = 3.1023 PPi + DNA

Names: DNA synthesis; DNA synthesis (gram positive)

Source identifiers: ModelSEED rxn05294
MetaNetX MNXR144564
